Advances in and applications of proteasome inhibitors
Advances in and applications of proteasome inhibitors. Bradley S. Moore, et al. Curr Opin Chem Biol. ;12(4):434-440. PMC2560982, F1

Intracellular proteins (e.g. phosphorylated through signaling pathways or misfolded) are targeted for degradation by a covalently bound ubiquitin tag []. Ubiquitylation is catalyzed by a multi-enzymatic system consisting of E1 (ubiquitin-activating enzyme), E2 (conjugating) and E3 (ligases). The 26S proteasome is an ATP-dependent protease complex comprised of a 20S catalytic core (organized into four stacked rings of seven subunits each, i.e. α7β7β7α7) and two 19S regulatory caps. 19S caps are responsible for recognition of ubiquitinylated proteins (lid) and also contain ATPase activity (base) required for linearization of large proteins facilitating their entry in the catalytic core. Three β-subunits (β1, β2, β5) are responsible for the different enzymatic activities of the proteasome and are differentially inhibited by small molecule inhibitors such as bortezomib and salinosporamide A. Figure adapted from reference [].
